GINsim logical model, repository sybila/biodivine-boolean-models: SeaUrchin_Echinodal_07122017_dose_extraLevel_testadmp1_bmpat2


Species
- Nodal_In: levels 0-3; fixed. Nodal now has 2 levels in order to better represent the decreasing in this morphogen between the Ventral zone (where it is produced) and the Ciliary/Dorsal zones (where it difuses).  See Nodal (output)
- Lefty_In: levels 0-1; fixed. Lefty represses Nodal when it is present at low level of expression (in the ciliary region in WT). At high dose of Nodal (Nodal:2 in ventral region after specification), lefty cannot repress it.  See Lefty (output)
- Panda: levels 0-1. In the early stage, Panda constrains Nodal expression. In a Panda KO, Nodal is expressed everywhere in the early stage.  Haillot E, Molina MD, Lapraz F, Lepage T (2015) The Maternal Maverick/GDF15-like TGF-β Ligand Panda Directs Dorsal-Ventral Axis Formation by Restricting Nodal Expression in the Sea Urchin Embryo. PLOS Biology 13(9): e1002247. https://doi.org/10.1371/journal.pbio.1002247
- Bmp2_4_In: levels 0-2; fixed. See bmp2-4 (output)
- Chordin_In: levels 0-2; fixed. See chordin (output)
- Tolloid_In: levels 0-1; fixed. Tolloid (BMP1). Protease.  Activity required at the dorsal area, but expressed ubiquitously at an early stage. Degrades Chordin which inhibits Alk1/2/3/6 signalling. Represented by a direct positive activation by tolloid onto ALK1/2/3/6, but remember that it acts on Chordin.  Lapraz F, Besnardeau L, Lepage T (2009) Patterning of the Dorsal-Ventral Axis in Echinoderms: Insights into the Evolution of the BMP-Chordin Signaling Network. PLOS Biology 7(11): e1000248. https://doi.org/10.1371/journal.pbio.1000248
- Admp1_In: levels 0-1; fixed. See admp1 (output)
- Admp2_Trans: levels 0-1. ADMP2 is produced by   admp2 is not an input, allowing for simulations where it starts with being present (value 1) and then slowly fades away (tends to 0).
- Wnt_In: levels 0-1; fixed. Wnt is active in the vegetative pole. It induces Admp2 expression through the Frizzled receptor(s).
- Alk4_5_7: levels 0-2. ALK= Activin-like Kinases. Type I receptor of Nodal ligand. Have a serine-threonine kinase activity to activate Smad2-3. ALK function (active/inactive) depends on which from Lefty or Nodal gets the upper hand. WT suppose Lefty > Nodal.  Massagué, J., and Chen, Y.-G. (2000). Controlling TGF-β signaling. Genes & Development 14, 627–644.  #Alk takes a level 1 for expression in WT condition, but can reach a higher level of expression in case of an injection of Nodal #(simulated by overexpression). In this case, Alk is activated regardless of the presence of Lefty nor Panda.
- Smad2_3_4: levels 0-2. SMAD=combination of two homologous proteins SMA+MAD.  Intracellular component that transduce Nodal signalling into the nucleus by being phosphorylated by active Alk receptors. May require several Smad, Co-Smad and Co-factors. Receptor substrate. Transcriptional regulator.  Competes for Smad4 with Smad1/5/8. Massagué, J., and Chen, Y.-G. (2000). Controlling TGF-β signaling. Genes & Development 14, 627–644.  #Smad is activated at level 1 in WT, but can reach a level 2 if the upstream cascade is overexpressed.
- Nodal: levels 0-2. Member of the TGF-beta family. Governs the specification of the Ventral region and activate the expression of the signalling cascade for the Dorsal region (repressed locally but also exported in the Dorsal region).  Molina, M.D., de Crozé, N., Haillot, E., and Lepage, T. (2013). Nodal: Master And Commander Of The Dorsal-Ventral And Left-Right Axes In The Sea Urchin Embryo. Curr. Opin. Genet. Dev. 23, 445–453.
- Bmp2_4: levels 0-2. Member of the TGF-Beta family. Paracrine factor. Highly diffusible. Ligand.  Gilbert, S.F. (2014). Developmental biology (Sunderland, MA, USA: Sinauer Associates, Inc., Publishers).  # Bmp2-4 can takes four different levels in the input : # 0 if inactive # 1 if active at low level (requires admp1 to trigger Alk1_2_3_6) # 2 if active at high level (can trigger Alk1_2_3_6 without the help of admp1) # 3 if extremely activated (by injection of mRNA for example)
- Lefty: levels 0-1. Member of the TGFbeta family. Diffusible (faster than Nodal). Long range Nodal antagonist. Competitive binding to the receptors ActRIIA and ActRIIB. Monomeric. Feedback inhibitor of Nodal signalling. Reaction-diffusion mechanism.  Saijoh, Y., Adachi, H., Sakuma, R., Yeo, C.-Y., Yashiro, K., Watanabe, M., Hashiguchi, H., Mochida, K., Ohishi, S., Kawabata, M., et al. (2000). Left–Right Asymmetric Expression of lefty2 and nodal Is Induced by a Signaling Pathway that Includes the Transcription Factor FAST2. Molecular Cell 5, 35–47.  Sakuma, R., Ohnishi Yi, Y., Meno, C., Fujii, H., Juan, H., Takeuc
- Chordin: levels 0-2. Paracrine factor. Antagonist of BMP. In extracellular space, binds directly to BMP2-4 by cysteine rich modules to prevents its complexing with the receptors. Complexing can be cleaved by metalloprotease Tolloid (Bmp1), freeing Bmp2/4 from Chordin in the dorsal area.  Larraín, J., Bachiller, D., Lu, B., Agius, E., Piccolo, S., and De Robertis, E.M. (2000). BMP-binding modules in chordin: a model for signalling regulation in the extracellular space. Development 127, 821–830.
- Admp1: levels 0-1. ADMP=Anti-Dorsalizing morphogenis protein. Ligand part of the BMP family.  ADMP1 is expressed on the ventral side (activated by Smad2), but repressed on the dorsal side (by Smad1) when signal from Bmp2/4 is sufficient (level 2). Morphogen/expander relationship between E=ADMP1 and M=BMP2/4. See Averbukh et al. (2014) for an example between dpp/pentagon.  In BMP2/4 KO, ADMP1 cannot compensate. ADMP1 overexpression by RNA injection is only temporary. A strong but non-lasting effect is observed on Alk1/2/3/6.  Inna Averbukh, Danny Ben-Zvi, Siddhartha Mishra, Naama Barkai (2014). Scaling morphogen
- Goosecoid: levels 0-1. Organizer gene. Transcriptional repressor. Homeobox gene.  Angerer, L.M., Oleksyn, D.W., Levine, A.M., Li, X., Klein, W.H., and Angerer, R.C. (2001). Sea urchin goosecoid function links fate specification along the animal-vegetal and oral-aboral embryonic axes. Development 128, 4393–4404.  Molina, M.D., de Crozé, N., Haillot, E., and Lepage, T. (2013). Nodal: master and commander of the dorsal–ventral and left–right axes in the sea urchin embryo. Current Opinion in Genetics & Development 23, 445–453.
- FoxA: levels 0-1. FOX=Forkhead Transcription Factor. Important in rendoderm and stomodeum specification.  Oliveri, P., Walton, K.D., Davidson, E.H., and McClay, D.R. (2006). Repression of mesodermal fate by foxa, a key endoderm regulator of the sea urchin embryo. Development 133, 4173–4181.  Tu, Q., Brown, C.T., Davidson, E.H., and Oliveri, P. (2006). Sea urchin Forkhead gene family: phylogeny and embryonic expression. Dev. Biol. 300, 49–62.
- Brachyury: levels 0-1. Transcription factor, T-box type. Acts during mesoderm specification.  Gilbert, S.F. (2014). Developmental biology (Sunderland, MA, USA: Sinauer Associates, Inc., Publishers).
- onecut: symbol Onecut; levels 0-1. Protein containing a cut domain and an homeodomain. Trancriptional regulator. DNA binding by motif recognition.  Nguyen, D.N., Rohrbaugh, M., and Lai, Z. (2000). The Drosophila homolog of Onecut homeodomain proteins is a neural-specific transcriptional activator with a potential role in regulating neural differentiation. Mech. Dev. 97, 57–72.
- FGFA: levels 0-1. Member of the FGF family. FGF= Fibroblast Growth Factors. Paracrine factors regulating cell proliferation and differenciation. Involved in the regulation of the morphogenesis of the skeleton.  Rottinger, E., Saudemont, A., Duboc, V., Besnardeau, L., McClay, D., and Lepage, T. (2007). FGF signals guide migration of mesenchymal cells, control skeletal morphogenesis and regulate gastrulation during sea urchin development. Development 135, 353–365.
- Repressor_R1: levels 0-1. Unknown Repressor. Allow the indirect induction of brachyury and FoxA by the transcriptional repressor goosecoid.  Molina, M.D., de Crozé, N., Haillot, E., and Lepage, T. (2013). Nodal: master and commander of the dorsal–ventral and left–right axes in the sea urchin embryo. Current Opinion in Genetics & Development 23, 445–453.
- Alk1_2_3_6: levels 0-2. ALK= Activin-like Kinases. Type I receptor of BMP ligand like bmp2-4 and amdp1. Have a serine-threonine kinase activity to activate Smad1-8.  ALK function (active/inactive) depends on which from Chordin or bmp2-4 gets the upper hand. WT suppose Chordin > bmp2-4. ADMP1 is not sufficient alone to stimulate it.  Massagué, J., and Chen, Y.-G. (2000). Controlling TGF-β signaling. Genes & Development 14, 627–644.  # Alk is active at level 1 in WT situation, meaning bmp is present at high level or present with admp1. Also, if chordin is present, Alk is activated only of tolloid is degrading chordin.
- Smad1_4_5_8: levels 0-2. SMAD=combination of two homologous proteins SMA+MAD.  Intracellular component that transduce BMP signalling into the nucleus by being phosphorylated by active Alk receptors. May require several Smad, Co-Smad and Co-factors. Receptor substrate. Transcriptional regulator.  Competes for Smad4 with Smad2/3. Massagué, J., and Chen, Y.-G. (2000). Controlling TGF-β signaling. Genes & Development 14, 627–644.  #Smad is activated at level 1 in WT, but can reach a level 2 if the upstream cascade is overexpressed. # Smad1_4_5_8 is activated in WT condition at level 2. In this case, it can activate the to
- Tbx2_3: levels 0-1. Codes for T-box proteins that regulate activity of other genes by binding to specific region of DNA. Transcription factor. Tbx2-3 governs EMT=Epithelial-Mesenchymal Transition.  Gilbert, S.F. (2014). Developmental biology (Sunderland, MA, USA: Sinauer Associates, Inc., Publishers).
- IrxA: levels 0-1. Cluster of 3 Irx genes. IRX= Iroquoit Gene Family. Encodes homeoproteins. PLays a role in specification of territories and development of patterns. Act via protein-protein interaction  Gómez-Skarmeta, J.L., and Modolell, J. (2002). Iroquois genes: genomic organization and function in vertebrate neural development. Current Opinion in Genetics & Development 12, 403–408.
- Admp2: levels 0-1. ADMP=Anti-Dorsalizing morphogenis protein. Ligand part of the BMP family.  ADMP2 is expressed both in the border ectoderm (following Wnt signalling, propagating to the dorsal area, activating the dorsal pathway) and dorsally in a positive feedback loop down stream of BMP signalling. (Note: This is unusual, ADMP are in general repressed by BMP signalling).  Gaviño, M.A., and Reddien, P.W. (2011). A Bmp/Admp Regulatory Circuit Controls Maintenance and Regeneration of Dorsal-Ventral Polarity in Planarians. Current Biology 21, 294–299.
- Frz: levels 0-1. Frizzled Receptor for Wnt ligands. Activates admp2 gene.
- Glypican5: levels 0-1
- Univin: levels 0-1

Logical rules
- Alk4_5_7: level 2 if Nodal_In:3 and Univin; level 1 if (Nodal_In:1 and not Lefty_In and Univin and not Panda) or (Nodal_In:2 and Univin and not Panda); otherwise 0
   inputs: Lefty_In (inhibits), Panda (inhibits), Nodal_In (regulates), Univin (activates)
- Smad2_3_4: level 2 if Alk4_5_7:2; level 1 if Alk4_5_7:1 and not Smad1_4_5_8; otherwise 0
   inputs: Alk4_5_7 (regulates), Smad1_4_5_8 (inhibits)
- Nodal: level 2 if Smad2_3_4; otherwise 0
   inputs: Smad2_3_4 (activates)
- Bmp2_4: level 2 if Smad2_3_4:2; level 1 if Smad2_3_4:1; otherwise 0
   inputs: Smad2_3_4 (regulates)
- Lefty: level 1 if Smad2_3_4; otherwise 0
   inputs: Smad2_3_4 (activates)
- Chordin: level 2 if Smad2_3_4; otherwise 0
   inputs: Smad2_3_4 (activates)
- Admp1: level 1 if Smad2_3_4 and not Smad1_4_5_8; otherwise 0
   inputs: Smad2_3_4 (activates), Smad1_4_5_8 (inhibits)
- Goosecoid: level 1 if Smad2_3_4; otherwise 0
   inputs: Smad2_3_4 (activates)
- FoxA: level 1 if (FoxA or Brachyury) and not Repressor_R1; otherwise 0
   inputs: Brachyury (activates), Repressor_R1 (inhibits), FoxA (activates)
- Brachyury: level 1 if not Repressor_R1 or FoxA; otherwise 0
   inputs: Repressor_R1 (inhibits), FoxA (activates)
- onecut: level 1 if not (IrxA or Goosecoid or Smad2_3_4); otherwise 0
   inputs: Goosecoid (inhibits), IrxA (inhibits), Smad2_3_4 (inhibits)
- FGFA: level 1 if not Smad2_3_4 and not Smad1_4_5_8:2; otherwise 0
   inputs: Smad2_3_4 (inhibits), Smad1_4_5_8 (inhibits)
- Repressor_R1: level 1 if not Goosecoid; otherwise 0
   inputs: Goosecoid (inhibits)
- Alk1_2_3_6: level 2 if Bmp2_4_In:2; level 1 if ((Bmp2_4_In:1 and Admp1_In and not Chordin_In) or (Bmp2_4_In:1 and Admp1_In and Tolloid_In and not Chordin_In:2)) and not Bmp2_4_In:2; level 1 if ((Admp2_Trans and not Chordin_In) or (Admp2_Trans and Tolloid_In and not Chordin_In:2)) and not Bmp2_4_In:2; otherwise 0
   inputs: Bmp2_4_In (regulates), Chordin_In (regulates), Admp1_In (activates), Tolloid_In (activates), Admp2_Trans (activates)
- Smad1_4_5_8: level 2 if (Alk1_2_3_6:2 and not Smad2_3_4:2) or (Alk1_2_3_6:1 and not Smad2_3_4); level 1 if Alk1_2_3_6:2 and Smad2_3_4:2; otherwise 0
   inputs: Smad2_3_4 (regulates), Alk1_2_3_6 (regulates)
- Tbx2_3: level 1 if Smad1_4_5_8:2; otherwise 0
   inputs: Smad1_4_5_8 (activates)
- IrxA: level 1 if Tbx2_3; otherwise 0
   inputs: Tbx2_3 (activates)
- Admp2: level 1 if Frz or Smad1_4_5_8:2; otherwise 0
   inputs: Frz (activates), Smad1_4_5_8 (activates)
- Frz: level 1 if Wnt_In; otherwise 0
   inputs: Wnt_In (activates)
- Glypican5: level 1 if Smad1_4_5_8:2; otherwise 0
   inputs: Smad1_4_5_8 (activates)
- Univin: level 1 if not Smad1_4_5_8:2; otherwise 0
   inputs: Smad1_4_5_8 (inhibits)